Beta-1,3-galactosyl-O-glycosyl-glycoprotein beta-1,6-N-acetylglucosaminyltransferase (gene GCNT1, UniProt Q02742, HMDBP11742, locus 9q13); also called Core 2-branching enzyme, Core2-GlcNAc-transferase, C2GNT, Core 2 GNT

Organism: Homo sapiens
EC: 2.4.1.102
Specific function: Forms critical branches in O-glycans.

Reactions
Uridine diphosphate-N-acetylglucosamine + beta-D-galactosyl-1,3-N-acetyl-D-galactosaminyl-R = Uridine 5'-diphosphate + beta-D-galactosyl-1,3-(N-acetyl-beta-D-glucosaminyl-1,6)-N-acetyl-D-galactosaminyl-R (experimental data)
UDP-N-acetyl-D-glucosamine + Tn antigen = UDP+ (experimental data; R05910)
UDP-N-acetyl-D-glucosamine + T antigen = UDP+ (experimental data; R05912)

Associated metabolites
Uridine diphosphate-N-acetylglucosamine; Uridine 5'-diphosphate

Pathways
Mucin type O-glycan biosynthesis (map00512); protein glycosylation

Gene Ontology
Biological process: response to insulin stimulus; tissue morphogenesis; kidney morphogenesis; O-glycan processing; post-translational protein modification
Cellular component: Golgi membrane; extracellular space; integral to membrane
Molecular function: beta-1,3-galactosyl-O-glycosyl-glycoprotein beta-1,6-N-acetylglucosaminyltransferase activity